SynGO synapse annotation of Cfl1
Organism: Mus musculus
Type: Gene Ontology causal activity model
Rationale: Figure 2: immunofluorescence confocal imaging showed Cofilin in apposition to puncta of presynaptic marker VGLUT1, suggesting postsynaptic localization for Cofilin. Figure 3: Electron micrograph showing immunoperoxidase staining for cofilin in CA1. Figure 4: Immunogold labeling for cofilin in stratum radiatum of CA1. Authors conclude that "cofilin is localized to the PSD and the spine shell, and avoids the spine core".. Experimental description: M&M: "Experiments were carried out on 3-5 months old male Sprague-Dawley rats from Charles River (Raleigh, NC, USA)." antibody: "Primary antibodies used were polyclonal rabbit anti-cofilin (generated against the peptide KVFNDMKVRK, corresponding to an N-terminal region of human cofilin, Cytoskeleton, Denver, CO, USA, ACFL02, 0.5 μg/ml)"
Gene products: Cfl1

Annotated activities:
1. activity of Cfl1 [confocal microscopy, electron microscopy, immunodetection assay: PMID 16388910]
   occurs in: postsynaptic density, intracellular component (part of glutamatergic synapse (part of hippocampal formation)) [PMID 16388910]